Organism: Listeria innocua serovar 6a (strain ATCC BAA-680 / CLIP 11262)

Member: Lipoprotein signal peptidase, gene lspA (lin1958), UniProt Q92AG4, EC 3.4.23.36
  Release of signal peptides from bacterial membrane prolipoproteins. Hydrolyzes -Xaa-Yaa-Zaa-|-(S,diacylglyceryl)Cys-, in which Xaa is hydrophobic (preferably Leu), and Yaa (Ala or Ser) and Zaa (Gly or Ala) have small, neutral side chains.
  Location: Cell membrane; Multi-pass membrane protein
  Function: This protein specifically catalyzes the removal of signal peptides from prolipoproteins.
  Evidence for the pathway: by sequence model

Pathway: lipoprotein biosynthesis (signal peptide cleavage) (protein modification) in Listeria innocua serovar 6a (strain ATCC BAA-680 / CLIP 11262).
